Haecon_GEMv05: Fatty acid biosynthesis (unsaturated)
Organism: Haemonchus contortus
32 reactions and 9 genes.

reaction | equation | compartment | EC | gene rule | PMID
MAR02305 | H+ + malonyl-CoA + oleoyl-CoA -> 3-oxo-11-cis-eicosenoyl-CoA + CO2 + CoA | cytosol | 2.3.1.199 | V3C99_002801 or V3C99_007688 or V3C99_008382 or V3C99_008516 or V3C99_009904 | 10970790
MAR02307 | 3-oxo-11-cis-eicosenoyl-CoA + H+ + NADPH -> 3(S)-hydroxy-11-cis-eicosenoyl-CoA + NADP+ | cytosol | 1.1.1.330 | V3C99_001435 | 10970790
MAR02309 | 3(S)-hydroxy-11-cis-eicosenoyl-CoA -> H2O + trans,cis-2,11-eicosadienoyl-CoA | cytosol | 4.2.1.134 | V3C99_000500 or V3C99_017723 | 10970790
MAR02311 | H+ + NADPH + trans,cis-2,11-eicosadienoyl-CoA -> (11Z)-eicosenoyl-CoA + NADP+ | cytosol | 1.3.1.93 | V3C99_012046 | 10970790
MAR02315 | (11Z)-eicosenoyl-CoA + H+ + malonyl-CoA -> 3-oxo-13cis-docosenoyl-CoA + CO2 + CoA | cytosol | 2.3.1.199 | V3C99_002801 or V3C99_007688 or V3C99_008382 or V3C99_008516 or V3C99_009904 | 10970790
MAR02317 | 3-oxo-13cis-docosenoyl-CoA + H+ + NADPH -> 3(S)-hydroxy-13-cis-docosenoyl-CoA + NADP+ | cytosol | 1.1.1.330 | V3C99_001435 | 10970790
MAR02319 | 3(S)-hydroxy-13-cis-docosenoyl-CoA -> H2O + trans,cis-2,13-docosadienoyl-CoA | cytosol | 4.2.1.134 | V3C99_000500 or V3C99_017723 | 10970790
MAR02321 | H+ + NADPH + trans,cis-2,13-docosadienoyl-CoA -> (13Z)-docosenoyl-CoA + NADP+ | cytosol | 1.3.1.93 | V3C99_012046 | 10970790
MAR02324 | (13Z)-docosenoyl-CoA + H+ + malonyl-CoA -> 3-oxo-cis-15-tetracosaenoyl-CoA + CO2 + CoA | cytosol | 2.3.1.199 | V3C99_002801 or V3C99_007688 or V3C99_008382 or V3C99_008516 or V3C99_009904 | 10970790
MAR02326 | 3-oxo-cis-15-tetracosaenoyl-CoA + H+ + NADPH -> 3(S)-hydroxy-cis-15-tetracosaenoyl-CoA + NADP+ | cytosol | 1.1.1.330 | V3C99_001435 | 10970790
MAR02328 | 3(S)-hydroxy-cis-15-tetracosaenoyl-CoA -> H2O + trans,cis-2,15-tetracosadienoyl-CoA | cytosol | 4.2.1.134 | V3C99_000500 or V3C99_017723 | 10970790
MAR02330 | H+ + NADPH + trans,cis-2,15-tetracosadienoyl-CoA -> (15Z)-tetracosenoyl-CoA + NADP+ | cytosol | 1.3.1.93 | V3C99_012046 | 10970790
MAR02332 | (15Z)-tetracosenoyl-CoA + H+ + malonyl-CoA -> 3-oxo-hexacosenoyl-CoA + CO2 + CoA | cytosol | 2.3.1.199 | V3C99_002801 or V3C99_007688 or V3C99_008382 or V3C99_008516 or V3C99_009904 | 10970790
MAR02334 | 3-oxo-hexacosenoyl-CoA + H+ + NADPH -> 3(S)-hydroxy-hexacosenoyl-CoA + NADP+ | cytosol | 1.1.1.330 | V3C99_001435 | 10970790
MAR02336 | 3(S)-hydroxy-hexacosenoyl-CoA -> H2O + trans,cis-2,17-hexacosadienoyl-CoA | cytosol | 4.2.1.134 | V3C99_000500 or V3C99_017723 | 10970790
MAR02338 | H+ + NADPH + trans,cis-2,17-hexacosadienoyl-CoA -> hexacosenoyl-CoA + NADP+ | cytosol | 1.3.1.93 | V3C99_012046 | 10970790
MAR02342 | cis-vaccenoyl-CoA + H+ + malonyl-CoA -> 3-oxo-13-cis-eicosenoyl-CoA + CO2 + CoA | cytosol | 2.3.1.199 | V3C99_002801 or V3C99_007688 or V3C99_008382 or V3C99_008516 or V3C99_009904 | 10970790
MAR02343 | 3-oxo-13-cis-eicosenoyl-CoA + H+ + NADPH -> 3(S)-hydroxy-13-cis-eicosenoyl-CoA + NADP+ | cytosol | 1.1.1.330 | V3C99_001435 | 10970790
MAR02344 | 3(S)-hydroxy-13-cis-eicosenoyl-CoA -> H2O + trans,cis-2,13-eicosadienoyl-CoA | cytosol | 4.2.1.134 | V3C99_000500 or V3C99_017723 | 10970790
MAR02345 | H+ + NADPH + trans,cis-2,13-eicosadienoyl-CoA -> (13Z)-eicosenoyl-CoA + NADP+ | cytosol | 1.3.1.93 | V3C99_012046 | 10970790
MAR02347 | (7Z)-octadecenoyl-CoA + H+ + malonyl-CoA -> 3-oxo-9-cis-eicosenoyl-CoA + CO2 + CoA | cytosol | 2.3.1.199 | V3C99_002801 or V3C99_007688 or V3C99_008382 or V3C99_008516 or V3C99_009904 | 10970790
MAR02348 | 3-oxo-9-cis-eicosenoyl-CoA + H+ + NADPH -> 3(S)-hydroxy-9-cis-eicosenoyl-CoA + NADP+ | cytosol | 1.1.1.330 | V3C99_001435 | 10970790
MAR02349 | 3(S)-hydroxy-9-cis-eicosenoyl-CoA -> H2O + trans,cis-2,9-eicosadienoyl-CoA | cytosol | 4.2.1.134 | V3C99_000500 or V3C99_017723 | 10970790
MAR02350 | H+ + NADPH + trans,cis-2,9-eicosadienoyl-CoA -> 9-eicosenoyl-CoA + NADP+ | cytosol | 1.3.1.93 | V3C99_012046 | 10970790
MAR02353 | 9-eicosenoyl-CoA + H+ + malonyl-CoA -> 3-oxo-11cis-docosenoyl-CoA + CO2 + CoA | cytosol | 2.3.1.199 | V3C99_002801 or V3C99_007688 or V3C99_008382 or V3C99_008516 or V3C99_009904 | 10970790
MAR02354 | 3-oxo-11cis-docosenoyl-CoA + H+ + NADPH -> 3(S)-hydroxy-11-cis-docosenoyl-CoA + NADP+ | cytosol | 1.1.1.330 | V3C99_001435 | 10970790
MAR02355 | 3(S)-hydroxy-11-cis-docosenoyl-CoA -> H2O + trans,cis-2,11-docosadienoyl-CoA | cytosol | 4.2.1.134 | V3C99_000500 or V3C99_017723 | 10970790
MAR02356 | H+ + NADPH + trans,cis-2,11-docosadienoyl-CoA -> (11Z)-docosenoyl-CoA + NADP+ | cytosol | 1.3.1.93 | V3C99_012046 | 10970790
MAR02361 | (6Z,9Z)-octadecadienoyl-CoA + H+ + malonyl-CoA -> 3-oxo-eicosadienoyl-CoA + CO2 + CoA | cytosol | 2.3.1.199 | V3C99_002801 or V3C99_007688 or V3C99_008382 or V3C99_008516 or V3C99_009904 | 10970790
MAR02362 | 3-oxo-eicosadienoyl-CoA + H+ + NADPH -> 3(S)-hydroxy-3-oxo-eicosadienoyl-CoA + NADP+ | cytosol | 1.1.1.330 | V3C99_001435 | 10970790
MAR02363 | 3(S)-hydroxy-3-oxo-eicosadienoyl-CoA -> H2O + trans,cis-2,8,11-eicosatrienoyl-CoA | cytosol | 4.2.1.134 | V3C99_000500 or V3C99_017723 | 10970790
MAR02364 | H+ + NADPH + trans,cis-2,8,11-eicosatrienoyl-CoA -> (8Z,11Z)-eicosadienoyl-CoA + NADP+ | cytosol | 1.3.1.93 | V3C99_012046 | 10970790